# (Gal)6 (GlcNAc)8 (LFuc)1 (Man)3 (Neu5Ac)3 (Asn)1
KEGG glycan G10976

[Properties]
* Mass: 4104.8 (Asn)
* Composition: (Gal)6 (GlcNAc)8 (LFuc)1 (Man)3 (Neu5Ac)3 (Asn)1

[Cross-references]
* CCSD
* GlyTouCan: G62619LG
* JCGGDB: JCGG-STR029351
